Biosynthetic pathway of tetrahydrobiopterin: de novo pathway from GTP and two other salvage pathways from sepiapterin and 1′‐hydroxy‐2′‐oxopropyl‐tetrahydropterin, respectively
Sepiapterin reductase: Characteristics and role in diseases. Yao Wu, et al. J Cell Mol Med. 2020 Sep;24(17):9495-9506. PMC7520308, F1

The biosynthetic pathway of tetrahydrobiopterin: de novo pathway from GTP and two other salvage pathways from sepiapterin and 1′‐hydroxy‐2′‐oxopropyl‐tetrahydropterin, respectively. DHFR: dihydrofolate reductase

Candidate Homo sapiens genes, from OCR of the figure and alias matching: AR, SPR, DHFR
Candidate Mus musculus genes, from OCR of the figure and alias matching: Ar, Spr, oh, Dhfr
